Automatic matches of the figure's words to Homo sapiens gene names (unchecked): HK2, HDAC4, VASN, ROCK2, SOX6, BAX, MAPK6, ANXA2, TGFBI

Caption: Exosomes interfere with DN progression through miRNA intervention. In DN patients, urinary exosome-derived miR-615-3p and miR-516b-5p are significantly upregulated.miR-615-3p expression positively correlates with Scr, urea, PCR, 24-hour urinary protein, cystatin C, and TGF-β1 levels, while negatively correlating with eGFR and albumin. miR-516b-5p upregulation significantly increases IL-18, IL-1β, caspase-1, and NLRP3 activity while inactivating the SIRT3/AMPK signaling pathway. SIRT3 is a direct target of miR-516b-5p, and either SIRT3 overexpression or miR-516b-5p silencing reverses these pathological effects. Additionally, urinary exosomal miR-145-5p in DN patients promotes podocyte apoptosis by suppressing Srgap2 and subsequently activating the RhoA/ROCK pathway. This effect is reversed by either miR-145-5p inhibitors or Srgap2 overexpression
Paper: Research progress on non-coding RNA regulatory networks and targeted therapy in diabetic nephropathy. Xiaxia Wang, et al. Front Endocrinol (Lausanne). 2025;16(NA). PMC12339344, F6
Pathway figure: Exosomes interfere with DN progression through miRNA intervention
